# Zur regulon

Organism: Nocardia farcinica IFM 10152
Source: RegPrecise 3
Regulator type: Transcription factor
Regulation mode: repressor
Size: 14 genes in 5 operons
Method: comparative genomics reconstruction; positions are relative to the first gene's start codon

Regulated operons:
- znuC2. Site: AGATGAAAACGATTATCACTA at -45 (score 5.2). Genes: znuC2 (nfa23250): Zinc ABC transporter, ATP-binding protein ZnuC.
- znuA-znuC-znuB. Site: TAATGGAAATCGTTTCCGTTT at -27 (score 5.3). Genes: znuA (nfa4450): Zinc ABC transporter, periplasmic-binding protein ZnuA; znuC (nfa4440): Zinc ABC transporter, ATP-binding protein ZnuC; znuB (nfa4430): Zinc ABC transporter, inner membrane permease protein ZnuB.
- znuB2-znuA2-nfa23280. Site: TAGTGATAATCGTTTTCATCT at -35 (score 5.2). Genes: znuB2 (nfa23260): Zinc ABC transporter, inner membrane permease protein ZnuB; znuA2 (nfa23270): Zinc ABC transporter, periplasmic-binding protein ZnuA; nfa23280: WD40/YVTN repeat-like-containing domain.
- rpmB2-rpmG2-rpsN2-rpsR2. Sites: TTTCGATAACGATTGTCATTT at -95 (score 5.4); TGTCGAAAACGATTGTCATCA at -40 (score 5.7). Genes: rpmB2 (nfa49750): LSU ribosomal protein L28p; rpmG2 (nfa49760): LSU ribosomal protein L33p; rpsN2 (nfa49770): SSU ribosomal protein S14p (S29e); rpsR2 (nfa49780): SSU ribosomal protein S18p.
- yciC-rpmE2-rpmF2. Sites: TGATGACAATCGTTTTCGACA at -88 (score 5.7); AAATGACAATCGTTATCGAAA at -33 (score 5.4). Genes: yciC (nfa49740): Putative metal chaperone, involved in Zn homeostasis, GTPase of COG0523 family; rpmE2 (nfa49730): LSU ribosomal protein L31p; rpmF2 (nfa49720): LSU ribosomal protein L32p.

Biological process: Zinc homeostasis
Effector: Zinc ion, (Zn2+)
Regulator family: FUR
Regulator locus tag: nfa14570
Regulog: Zur - Nocardiaceae
